Teniposide
Homo sapiens, Comparative Toxicogenomics Database, MeSH D013713

Teniposide results in increased expression of mRNA:
- CDKN1A, CETP, NR1H3 (PMID 25914138)

Teniposide results in decreased expression of protein:
- MYC, ODC1 (PMID 11585056)
- NRIP1 (PMID 25914138)

Teniposide results in decreased expression of mRNA:
- MYC (PMID 11585056)
- NRIP1 (PMID 25914138)

Teniposide results in increased expression of protein:
- CDKN1A (PMID 25914138)

Teniposide affects the localization of protein:
- NR1H2 (PMID 25914138)

Interactions in context:
- Teniposide binds to and results in decreased activity of AR protein (PMID 25752796)
- CETP protein promotes the reaction [Teniposide results in decreased abundance of Triglycerides] (PMID 25914138)
- NR1H2 mutant form inhibits the reaction [Teniposide results in increased expression of CETP mRNA] (PMID 25914138)
- NR1H3 mutant form inhibits the reaction [Teniposide results in increased expression of CETP mRNA] (PMID 25914138)
- Teniposide promotes the reaction [CETP protein results in decreased abundance of Cholesterol] (PMID 25914138)
- Teniposide promotes the reaction [CETP protein results in decreased abundance of Cholesterol, HDL] (PMID 25914138)
- Teniposide promotes the reaction [CETP protein results in decreased abundance of Triglycerides] (PMID 25914138)
- Teniposide promotes the reaction [NR1H2 protein results in increased expression of CETP mRNA] (PMID 25914138)
- Teniposide promotes the reaction [NR1H3 protein results in increased expression of CETP mRNA] (PMID 25914138)
- Teniposide promotes the reaction [RXRA protein results in increased expression of CETP mRNA] (PMID 25914138)
- Teniposide results in increased expression of and results in increased secretion of CETP protein (PMID 25914138)
- [Tretinoin co-treated with Teniposide] results in increased expression of CETP mRNA (PMID 25914138)
- Tretinoin promotes the reaction [Teniposide promotes the reaction [RXRA protein results in increased expression of CETP mRNA]] (PMID 25914138)
- Tretinoin promotes the reaction [Teniposide results in increased expression of CETP protein] (PMID 25914138)
- Cyclosporine inhibits the reaction [CYP3A4 protein results in decreased methylation of Teniposide] (PMID 8114683)
- CYP3A4 protein results in decreased methylation of Teniposide (PMID 8114683)
- Dexamethasone inhibits the reaction [CYP3A4 protein results in decreased methylation of Teniposide] (PMID 8114683)
- Erythromycin inhibits the reaction [CYP3A4 protein results in decreased methylation of Teniposide] (PMID 8114683)
- Midazolam inhibits the reaction [CYP3A4 protein results in decreased methylation of Teniposide] (PMID 8114683)
- CYP3A5 protein results in decreased methylation of Teniposide (PMID 8114683)
- Teniposide binds to and results in decreased activity of ESR1 protein (PMID 25752796)
- Teniposide binds to and results in decreased activity of ESR2 protein (PMID 25752796)
- FGF2 protein results in decreased susceptibility to Teniposide (PMID 20221717)
- Teniposide inhibits the reaction [GSTP1 protein results in increased metabolism of 1-chloro-2,4-dinitrobenzene-glutathione conjugate] (PMID 23769903)
- MIR135B mRNA results in decreased susceptibility to Teniposide (PMID 27570640)
- MIR196B mRNA results in decreased susceptibility to Teniposide (PMID 27570640)
- NR1H2 protein affects the susceptibility to Teniposide (PMID 25914138)
- NR1H3 protein affects the susceptibility to Teniposide (PMID 25914138)
- Teniposide results in increased expression of and affects the localization of NR1H3 protein (PMID 25914138)
- Teniposide binds to and results in decreased activity of PGR protein (PMID 25752796)
- Teniposide inhibits the reaction [SLCO2B1 protein results in increased uptake of Cascade Blue] (PMID 30863990)
- Teniposide binds to and results in decreased activity of THRA protein (PMID 25752796)
- Teniposide binds to and results in decreased activity of THRB protein (PMID 25752796)
- TOP2A results in decreased susceptibility to [Cisplatin co-treated with Teniposide] (PMID 11325482)

Effects on cell and tissue processes:
- Teniposide results in increased apoptotic process, in HL-60 Cells (PMID 8383887)
- Teniposide results in increased cell death, in Cerebrum, Cell Line, Tumor (PMID 11307620)
- Teniposide results in increased DNA catabolic process, in HL-60 Cells (PMID 8383887)
- Aclarubicin inhibits the reaction [Teniposide results in increased nucleic acid phosphodiester bond hydrolysis], in HT29 Cells (PMID 11062742)
- Aclarubicin inhibits the reaction [Teniposide results in increased nucleic acid phosphodiester bond hydrolysis], in HL-60 Cells (PMID 11062742)
- Teniposide results in increased nucleic acid phosphodiester bond hydrolysis, in HT29 Cells (PMID 11062742)
- Teniposide results in increased nucleic acid phosphodiester bond hydrolysis, in HL-60 Cells (PMID 11062742)
